Monocarboxylate transporter 1 deficiency
KEGG disease H01248
Category: Inherited metabolic disorder

Erythrocyte lactate transporter defect is a rare condition characterized by severe chest pain and muscle cramping on vigorous exercise. Patients were found to have  missense mutations in monocarboxylate transporter 1 (MCT1), the gene for the lactate transporter. Recently, it has been reported that MCT1 deficiency also cause profound ketoacidosis.

[Genes]
SLC16A1 (solute carrier family 16 member 1)

[Networks]
Efferocytosis (nt06535)

[Subgroups]
Erythrocyte lactate transporter defect

[Classification]
Human diseases in ICD-11 classification > 05 Endocrine, nutritional or metabolic diseases > Metabolic disorders > Inborn errors of metabolism > 5C53  Inborn errors of energy metabolism
Pathway-based classification of diseases > Cellular process > nt06535  Efferocytosis

[Cross-references]
ICD-11: 5C53.Y
MeSH: C565449
OMIM: 245340 616095

[References]
Merezhinskaya N et al. Mutations in MCT1 cDNA in patients with symptomatic deficiency in lactate transport.
Halestrap AP and Meredith D. The SLC16 gene family-from monocarboxylate transporters (MCTs) to aromatic amino acid transporters and beyond. Pflugers Arch 447:619-28 (2004) doi:10.1007/s00424-003-1067-2
van Hasselt PM et al. Monocarboxylate transporter 1 deficiency and ketone utilization. N Engl J Med 371:1900-7 (2014) doi:10.1056/NEJMoa1407778
